EC 2.1.1.216: tRNA (guanine26-N2)-dimethyltransferase (BRENDA)
Reaction: 2 S-adenosyl-L-methionine + guanine26 in tRNA = 2 S-adenosyl-L-homocysteine + N2-dimethylguanine26 in tRNA
Class: Transferases > Transferring one-carbon groups > Methyltransferases
Synonyms: Ta0997, Trm1, Trm1 methyltransferase, Trm1p, tRNA (guanine(26)-N(2))-dimethyltransferase, tRNA (m22G26)dimethyltransferase, tRNA(guanine-26,N2-N2) methyltransferase, tRNA(guanine26,N2,N2)-dimethyltransferase, tRNA(m22G26)dimethyltransferase, ZC376.5
MetaCyc pathways: tRNA methylation (yeast)

Ihsanawati; Nishimoto, M.; Higashijima, K.; Shirouzu, M.; Grosjean, H.; Bessho, Y.; Yokoyama, S. Crystal Structure of tRNA N(2),N(2)-Guanosine Dimethyltransferase Trm1 from Pyrococcus horikoshii (2008), J. Mol. Biol., 383, 871-884.
Organisms: Pyrococcus horikoshii
Protein: trm1 (O59493)
Substrates and products: 2 S-adenosyl-L-methionine + guanine26 in tRNA -> 2 S-adenosyl-L-homocysteine + N2-dimethylguanine26 tRNA; S-adenosyl-L-methionine + guanine26 in tRNA -> S-adenosyl-L-homocysteine + N2-methylguanine26 in tRNA; S-adenosyl-L-methionine + N2-methylguanine26 in tRNA -> S-adenosyl-L-homocysteine + N2-dimethylguanine26 in tRNA
Crystal structure: hanging drop method, crystal structures of Trm1 from Pyrococcus horikoshii liganded with S-adenosyl-l-methionine or S-adenosyl-l-homocysteine
Purification: native and mutant Trm1 proteins

Edqvist, J.; Blomqvist, K.; Straby, K.B. Structural elements in yeast tRNAs required for homologous modification of guanosine-26 into dimethylguanosine-26 by the yeast Trm1 tRNA-modifying enzyme (1994), Biochemistry, 33, 9546-9551.
Organisms: Saccharomyces cerevisiae
Substrates and products: 2 S-adenosyl-L-methionine + guanine26 in tRNA -> 2 S-adenosyl-L-homocysteine + N2-dimethylguanine26 tRNA (the elements necessary for a productive interaction between G26 in nuclear coded yeast tRNAs and the yeast G26 modifying enzyme are located within the core of the tRNA); S-adenosyl-L-methionine + guanine26 in tRNA -> S-adenosyl-L-homocysteine + N2-methylguanine26 in tRNA (the elements necessary for a productive interaction between G26 in nuclear coded yeast tRNAs and the yeast G26 modifying enzyme are located within the core of the tRNA); S-adenosyl-L-methionine + N2-methylguanine26 in tRNA -> S-adenosyl-L-homocysteine + N2-dimethylguanine26 in tRNA (the elements necessary for a productive interaction between G26 in nuclear coded yeast tRNAs and the yeast G26 modifying enzyme are located within the core of the tRNA)

Liu, J.; Zhou, G.Q.; Strabym K.B. Caenorhabditis elegans ZC376.5 encodes a tRNA (m2/2G(26))dimethyltransferance in which (246)arginine is important for the enzyme activity (1999), Gene, 226, 73-81.
Organisms: Caenorhabditis elegans, Saccharomyces cerevisiae
Protein: trm-1 (Q23270) [Caenorhabditis elegans]; TRM1 (P15565) [Saccharomyces cerevisiae]
Substrates and products: 2 S-adenosyl-L-methionine + guanine26 in tRNA -> 2 S-adenosyl-L-homocysteine + N2-dimethylguanine26 tRNA [Saccharomyces cerevisiae]; 2 S-adenosyl-L-methionine + guanine26 in tRNA -> 2 S-adenosyl-L-homocysteine + N2-dimethylguanine26 tRNA (wild-type enzyme produces 88% N2-dimethylguanine26 tRNA and 12% N2-methylguanine26 in tRNA. The Caenorhabditis elegans tRNA(m22G26)dimethyltransferase efficiently recognized the Escherichia coli tRNA as a substrate in vivo, and that the enzyme is capable of both mono- and dimethylating G26 in this tRNA) [Caenorhabditis elegans]; S-adenosyl-L-methionine + guanine26 in tRNA -> S-adenosyl-L-homocysteine + N2-methylguanine26 in tRNA [Saccharomyces cerevisiae, Caenorhabditis elegans]; S-adenosyl-L-methionine + N2-methylguanine26 in tRNA -> S-adenosyl-L-homocysteine + N2-dimethylguanine26 in tRNA [Saccharomyces cerevisiae, Caenorhabditis elegans]
Variants: K290A (mutant enzyme loses 56% of its methylation activity) [Saccharomyces cerevisiae]; R246A (more than 97% loss of activity) [Caenorhabditis elegans]; R246G (mutation eliminates the methylation activity) [Caenorhabditis elegans]
Molecular weight: 58400 Da (calculated from sequence) [Caenorhabditis elegans]; 59000 Da (SDS-PAGE) [Caenorhabditis elegans]
pI: 8.7 (calculated from sequence) [Caenorhabditis elegans]
Cloning: expression in Escherichia coli [Caenorhabditis elegans]
Names used: Trm1p [Saccharomyces cerevisiae]; tRNA(m22G26)dimethyltransferase [Saccharomyces cerevisiae, Caenorhabditis elegans]; ZC376.5 [Caenorhabditis elegans]

Constantinesco, F.; Motorin, Y.; Grosjean, H. Characterisation and enzymatic properties of tRNA(guanine 26, N2,N2)-dimethyltransferase (Trm1p) from Pyrococcus furiosus (1999), J. Mol. Biol., 291, 375-392.
Organisms: Pyrococcus furiosus
Natural substrates and products: 2 S-adenosyl-L-methionine + guanine26 in tRNA -> 2 S-adenosyl-L-homocysteine + N2-dimethylguanine26 tRNA (the efficient dimethylation of guanine26 requires the presence of base-pairs C11*G24 and G10*C25 and a variable loop of five bases within a correct 3D-core of the tRNA molecule. These identity elements probably ensure the correct presentation of methylated m2G26 to the enzyme for the attachment of the second methyl group); S-adenosyl-L-methionine + guanine26 in tRNA -> S-adenosyl-L-homocysteine + N2-methylguanine26 in tRNA; S-adenosyl-L-methionine + N2-methylguanine26 in tRNA -> S-adenosyl-L-homocysteine + N2-dimethylguanine26 in tRNA (the efficient dimethylation of guanine26 requires the presence of base-pairs C11*G24 and G10*C25 and a variable loop of five bases within a correct 3D-core of the tRNA molecule. These identity elements probably ensure the correct presentation of methylated m2G26 to the enzyme for the attachment of the second methyl group)
Substrates and products: 2 S-adenosyl-L-methionine + guanine26 in tRNA -> 2 S-adenosyl-L-homocysteine + N2-dimethylguanine26 tRNA (the efficient dimethylation of guanine26 requires the presence of base-pairs C11*G24 and G10*C25 and a variable loop of five bases within a correct 3D-core of the tRNA molecule. These identity elements probably ensure the correct presentation of methylated m2G26 to the enzyme for the attachment of the second methyl group. The methylated intermediate, and the enzyme dissociates from its tRNA substrate between the two consecutive methylation reactions); 2 S-adenosyl-L-methionine + guanine26 in tRNAPhe -> 2 S-adenosyl-L-homocysteine + N2-dimethylguanine26 tRNAPhe (tRNAPhe from yeast, the efficient dimethylation of guanine26 requires the presence of base-pairs C11*G24 and G10*C25 and a variable loop of five bases within a correct 3D-core of the tRNA molecule. These identity elements probably ensure the correct presentation of methylated m2G26 to the enzyme for the attachment of the second methyl group); S-adenosyl-L-methionine + guanine26 in tRNAPhe -> S-adenosyl-L-homocysteine + N2-methylguanine26 in tRNAPhe (tRNAPhe from yeast); S-adenosyl-L-methionine + N2-methylguanine26 in tRNA -> S-adenosyl-L-homocysteine + N2-dimethylguanine26 in tRNA (the efficient dimethylation of guanine26 requires the presence of base-pairs C11*G24 and G10*C25 and a variable loop of five bases within a correct 3D-core of the tRNA molecule. These identity elements probably ensure the correct presentation of methylated m2G26 to the enzyme for the attachment of the second methyl group. The methylated intermediate, and the enzyme dissociates from its tRNA substrate between the two consecutive methylation reactions); S-adenosyl-L-methionine + N2-methylguanine26 in tRNAPhe -> S-adenosyl-L-homocysteine + N2-dimethylguanine26 in tRNAPhe (tRNAPhe from yeast, the efficient dimethylation of guanine26 requires the presence of base-pairs C11*G24 and G10*C25 and a variable loop of five bases within a correct 3D-core of the tRNA molecule. These identity elements probably ensure the correct presentation of methylated m2G26 to the enzyme for the attachment of the second methyl group)
KM: 0.003 mM for S-adenosyl-L-methionine (pH 7.2, 50°C)
Subunits: monomer
Molecular weight: 45700 Da (calculated from sequence); 49000 Da (gel filtration)
Temperature optimum: 50 °C (assay at)
Thermal stability: 80 °C (2 h: stable); 90 °C (2 h: 30% loss of activity); 95 °C (t1/2: 2 h)
Storage: 4°C, the purified enzyme can be stored for several months without loss of activity
Cloning: expression in Escherichia coli
Purification: recombinant enzyme (pfTrm1p) with a His6-tag at the N-terminus
Names used: Trm1p; tRNA(guanine26,N2,N2)-dimethyltransferase

Edqvist, J.; Grosjean, H.; Straby, K.B. Identity elements for N2-dimethylation of guanosine-26 in yeast tRNAs (1992), Nucleic Acids Res., 20, 6575-6581.
Organisms: Saccharomyces cerevisiae
Substrates and products: in yeast tRNAAsp G26 is unmodified. Successive change of the near surroundings of G26 in this tRNA is performed until G26 becomes modified to N2-dimethylguanine26 tRNA by a tRNA(m2(2)G26)methyltransferase in Xenopus laevis oocytes. In this the two D-stem basepairs C1 -G24, G10-C25 are identified immediately preceding G26 as major identity elements for the dimethylating enzyme modifying G26. Increasing the extra loop in tRNAAsp from four to the more usual five bases influence the global structure of the tRNA such that the mJG26 formation is drastically decreased even if the near region of G26 had the two consensus basepairs. Not only are the two consensus base pairs in the D-stem a prerequisite for G26 modification, but also is any part of the tRNA molecule that influence the 3D-structure important for the recognition between nuclear coded tRNAs and the tRNA(mJG26)methyltransferase

Constantinesco, F.; Benachenhou, N.; Motorin, Y.; Grosjean, H. The tRNA(guanine-26,N2-N2) methyltransferase (Trm1) from the hyperthermophilic archaeon Pyrococcus furiosus: cloning, sequencing of the gene and its expression in Escherichia coli (1998), Nucleic Acids Res., 26, 3753-3761.
Organisms: Pyrococcus furiosus
Protein: TRM1 (P15565)
Substrates and products: 2 S-adenosyl-L-methionine + guanine26 in tRNAPhe -> 2 S-adenosyl-L-homocysteine + N2-dimethylguanine26 tRNAPhe (tRNAPhe from yeast); S-adenosyl-L-methionine + guanine26 in tRNAPhe -> S-adenosyl-L-homocysteine + N2-methylguanine26 in tRNAPhe (tRNAPhe from yeast); S-adenosyl-L-methionine + N2-methylguanine26 in tRNAPhe -> S-adenosyl-L-homocysteine + N2-dimethylguanine26 in tRNAPhe (tRNAPhe from yeast)
Molecular weight: 43300 Da (calculated from sequence)
pH optimum: 7.5 (assay at)
Temperature optimum: 50 °C (assay at)
Cloning: expression in Escherichia coli
Names used: Trm1; tRNA(guanine-26,N2-N2) methyltransferase

Liu, J.; Liu, J.; Straby, K.B. Point and deletion mutations eliminate one or both methyl group transfers catalysed by the yeast TRM1 encoded tRNA (m22G26)dimethyltransferase (1998), Nucleic Acids Res., 26, 5102-5108.
Organisms: Saccharomyces cerevisiae
Protein: TRM1 (P15565)
Substrates and products: 2 S-adenosyl-L-methionine + guanine26 in tRNA wild-type enzyme produces 94% N2-dimethylguanine26 tRNA and 6% N2-methylguanine26 in tRNA; products: 2 S-adenosyl-L-homocysteine + N2-dimethylguanine26 tRNA; S-adenosyl-L-methionine + guanine26 in tRNA -> S-adenosyl-L-homocysteine + N2-methylguanine26 in tRNA; S-adenosyl-L-methionine + N2-methylguanine26 in tRNA -> S-adenosyl-L-homocysteine + N2-dimethylguanine26 in tRNA
Variants: E47A mutant enzyme shows 6% of wild-type activity; G48A mutant enzyme shows 16% of wild-type activity; comparatively short N- or C-terminal deletions from the 570 amino acid long Trm1 polypeptide decreased or eliminated the enzyme activity. The first 27 N-terminal amino acids in rTrmp1 are not needed for G26 modification activity in vitro or in vivo. DELTAC5aa causes the in vitro modification activity to drastically decrease to 27% of the wild-type rate. Additional deletions up to DELTA30aa further lower the activity to about 7% of the wild-type value. In DELTA10aa an increase of the N2-methylguanine26 relative to N2-dimethylguanine26 tRNA is observed, but with further C-terminal deletions the monomethylation activity is also severely lowered; S467L complete loss of enzyme activity in vitro against trm1 yeast tRNA; S570A fully active mutant enzyme
Molecular weight: 64050 calculated from sequence
pI: calculated from sequence 9.2
Storage: 4°C, the enzyme precipitates if stored for several days; frozen in small portions, enzyme maintains activity for at least several months
Cloning: expressed in Escherichia coli and the His-tagged Trm1 protein
Names used: Trm1; tRNA (m22G26)dimethyltransferase

Kawamura, T.; Anraku, R.; Hasegawa, T.; Tomikawa, C.; Hori, H. Transfer RNA methyltransferases from Thermoplasma acidophilum, a thermoacidophilic archaeon (2014), Int. J. Mol. Sci., 16, 91-113.
Organisms: Thermoplasma acidophilum, Thermoplasma acidophilum HO-62
Protein: trm1 (P57706) [Thermoplasma acidophilum]
Natural substrates and products: 4 S-adenosyl-L-methionine + guanine26 in initiator tRNAMet -> 4 S-adenosyl-L-homocysteine + N2-dimethylguanine26 in initiator tRNAMet (m2G26 and m22G26 are formed by Trm1) [Thermoplasma acidophilum]; 4 S-adenosyl-L-methionine + guanine26 in prolongator tRNAMet -> 4 S-adenosyl-L-homocysteine + N2-dimethylguanine26 in prolongator tRNAMet (m2G26 and m22G26 are formed by Trm1) [Thermoplasma acidophilum]; 4 S-adenosyl-L-methionine + guanine26 in tRNA -> 4 S-adenosyl-L-homocysteine + N2-dimethylguanine26 in tRNA (G modification at position 26 is a mixture of m2G and m22G generated by Trm1) [Thermoplasma acidophilum]
Substrates and products: 2 S-adenosyl-L-methionine + guanine26 in elongator tRNAMet -> 2 S-adenosyl-L-homocysteine + N2-dimethylguanine26 in elongator tRNAMet [Thermoplasma acidophilum, Thermoplasma acidophilum HO-62]; 2 S-adenosyl-L-methionine + guanine26 in initiator tRNAMet -> 2 S-adenosyl-L-homocysteine + N2-dimethylguanine26 in initiator tRNAMet [Thermoplasma acidophilum, Thermoplasma acidophilum HO-62]; 2 S-adenosyl-L-methionine + guanine26 in tRNALeu(UAG) -> 2 S-adenosyl-L-homocysteine + N2-dimethylguanine26 in tRNALeu(UAG) [Thermoplasma acidophilum]; 4 S-adenosyl-L-methionine + guanine26 in tRNA -> 4 S-adenosyl-L-homocysteine + N2-dimethylguanine26 in tRNA [Thermoplasma acidophilum]; the enzyme Trm1 is single site-specific [Thermoplasma acidophilum]; S-adenosyl-L-methionine + guanine26 in elongator tRNAMet -> S-adenosyl-L-homocysteine + N2-methylguanine26 in elongator tRNAMet [Thermoplasma acidophilum]; S-adenosyl-L-methionine + guanine26 in initiator tRNAMet -> S-adenosyl-L-homocysteine + N2-methylguanine26 in initiator tRNAMet [Thermoplasma acidophilum]
Cofactors: S-adenosyl-L-methionine [Thermoplasma acidophilum]
Function: physiological function (initiator tRNAMet from Thermoplasma acidophilum contains the m22G26 modification in addition to m2G26, the TrmI activity is responsible for these modifications) [Thermoplasma acidophilum]
pH optimum: 7.6 (assay at) [Thermoplasma acidophilum]
Temperature optimum: 50 °C (assay at) [Thermoplasma acidophilum]
Names used: Ta0997 (locus name) [Thermoplasma acidophilum]; Trm1 [Thermoplasma acidophilum]; tRNA (guanine(26)-N(2))-dimethyltransferase [Thermoplasma acidophilum]

Arimbasseri, A.G.; Blewett, N.H.; Iben, J.R.; Lamichhane, T.N.; Cherkasova, V.; Hafner, M.; Maraia, R.J. RNA polymerase III output is functionally linked to tRNA dimethyl-G26 modification (2015), PLoS Genet., 11, e1005671.
Organisms: Schizosaccharomyces pombe
Natural substrates and products: 4 S-adenosyl-L-methionine + guanine26 in tRNA -> 4 S-adenosyl-L-homocysteine + N2-dimethylguanine26 in tRNA (G26 is modified by N2,N2-dimethylation in many tRNAs by the Trm1 methyltransferase); 4 S-adenosyl-L-methionine + guanine26 in tRNALeuCAA -> 4 S-adenosyl-L-homocysteine + N2-dimethylguanine26 in tRNALeuCAA; 4 S-adenosyl-L-methionine + guanine26 in tRNALeuTAG -> 4 S-adenosyl-L-homocysteine + N2-dimethylguanine26 in tRNALeuTAG; 4 S-adenosyl-L-methionine + guanine26 in tRNASerUCA -> 4 S-adenosyl-L-homocysteine + N2-dimethylguanine26 in tRNASerUCA
Cofactors: S-adenosyl-L-methionine
Activators (+): RNA polymerase III mutations associated with hypomyelinating leukodystrophy decrease tRNA transcription, increase of N2,N2-dimethyl G26 modification efficiency and reverse antisuppression; Rapamycin (a decrease in tRNA synthesis by treatment with rapamycin leads to increased N2,N2-dimethyl G26 modification)
Inhibitors (-): the efficiency of N2,N2-dimethyl G26 modification on certain tRNAs is decreased in response to maf1-deletion and is associated with antisuppression
Function: malfunction (little changes occur in the relative levels of different tRNAs in maf1DELTA cells. By contrast, the efficiency of N2,N2-dimethyl G26 modification on certain tRNAs is decreased in response to maf1-deletion and is associated with antisuppression); metabolism (global tRNA gene activation occurs with derepression of RNA polymerase III via maf1-deletion and is accompanied by a paradoxical loss of tRNA-mediated nonsense suppressor activity, manifested as an antisuppression phenotype. maf1-Antisuppression also occurs in the fission yeast amidst general activation of RNA polymerase III. Dimethyl-guanine-26 varies in the efficiency by which it is added to its target tRNAs, in a manner that is dependent on the overall activity rate of RNA polyymerase III. Overexpression of Trm1, which produces the N2,N2-dimethyl G26 modification, reverses maf1-antisuppression. Competition by increased tRNA levels in maf1DELTA cells leads to N2,N2-dimethyl G26 hypomodification due to limiting Trm1, reducing the activity of suppressor-tRNASerUCA and accounting for antisuppression); physiological function (the N2,N2-dimethyl G26 modification activates the tRNA for function to translate the code. The N2,N2-dimethyl G26 modification is required for the suppressor activity of sup-tRNASerUCA. The enzyme activity is regulated by nutrient/growth conditions)
Names used: Trm1; Trm1 methyltransferase

Kawamura, T.; Anraku, R.; Hasegawa, T.; Tomikawa, C.; Hori, H. Transfer RNA methyltransferases from Thermoplasma acidophilum, a thermoacidophilic archaeon (2015), Int. J. Mol. Sci., 16, 91-113 .
Organisms: Thermoplasma acidophilum, Thermoplasma acidophilum AMRC-C165, Thermoplasma acidophilum ATCC 25905, Thermoplasma acidophilum JCM 9062, Thermoplasma acidophilum NBRC 15155
Protein: trm1 (P57706) [Thermoplasma acidophilum, Thermoplasma acidophilum AMRC-C165, Thermoplasma acidophilum ATCC 25905, Thermoplasma acidophilum JCM 9062, Thermoplasma acidophilum NBRC 15155]
Natural substrates and products: 2 S-adenosyl-L-methionine + guanine26 in tRNA -> 2 S-adenosyl-L-homocysteine + N2-dimethylguanine26 in tRNA [Thermoplasma acidophilum, Thermoplasma acidophilum JCM 9062, Thermoplasma acidophilum AMRC-C165, Thermoplasma acidophilum ATCC 25905, Thermoplasma acidophilum NBRC 15155]; 2 S-adenosyl-L-methionine + guanine26 in tRNALeu(UAG) -> 2 S-adenosyl-L-homocysteine + N2-dimethylguanine26 in tRNALeu(UAG) [Thermoplasma acidophilum, Thermoplasma acidophilum JCM 9062, Thermoplasma acidophilum AMRC-C165, Thermoplasma acidophilum ATCC 25905, Thermoplasma acidophilum NBRC 15155]; S-adenosyl-L-methionine + 2'-O-methylguanine26 in elongator tRNAMet -> S-adenosyl-L-homocysteine + 2'-O-dimethylguanine26 in elongator tRNAMet [Thermoplasma acidophilum]; S-adenosyl-L-methionine + 2'-O-methylguanine26 in initiator tRNAMet -> S-adenosyl-L-homocysteine + 2'-O-dimethylguanine26 in initiator tRNAMet [Thermoplasma acidophilum]; S-adenosyl-L-methionine + guanine26 in elongator tRNAMet -> S-adenosyl-L-homocysteine + 2'-O-methylguanine26 in elongator tRNAMet [Thermoplasma acidophilum]; S-adenosyl-L-methionine + guanine26 in initiator tRNAMet -> S-adenosyl-L-homocysteine + 2'-O-methylguanine26 in initiator tRNAMet [Thermoplasma acidophilum]; S-adenosyl-L-methionine + guanine26 in tRNA -> S-adenosyl-L-homocysteine + N2-methylguanine26 in tRNA [Thermoplasma acidophilum, Thermoplasma acidophilum JCM 9062, Thermoplasma acidophilum AMRC-C165, Thermoplasma acidophilum ATCC 25905, Thermoplasma acidophilum NBRC 15155]; S-adenosyl-L-methionine + N2-methylguanine26 in tRNA -> S-adenosyl-L-homocysteine + N2-dimethylguanine26 in tRNA [Thermoplasma acidophilum, Thermoplasma acidophilum JCM 9062, Thermoplasma acidophilum AMRC-C165, Thermoplasma acidophilum ATCC 25905, Thermoplasma acidophilum NBRC 15155]
Substrates and products: Ta0997 gene product is a single site-specific Trm1 [Thermoplasma acidophilum, Thermoplasma acidophilum JCM 9062, Thermoplasma acidophilum AMRC-C165, Thermoplasma acidophilum ATCC 25905, Thermoplasma acidophilum NBRC 15155]
Cofactors: S-adenosyl-L-methionine [Thermoplasma acidophilum]
Function: evolution (Trm1 enzymes can be divided into two types on the basis of their specificity for the target guanosine(s). One is a single-site-specific, which modifies only G26 and is found in eukaryotes and archaea. The second is a multi-site-specific Trm1, which modifies both G26 and G27 and is found in the hyperthermophilic eubacterium, Aquifex aeolicus) [Thermoplasma acidophilum]; physiological function (the Ta0997 gene product methylates the tRNALeuUAG transcript and 14C-nucleotide analysis reveals that the modified nucleotide is pm22G. Archaeal Trm1 can methylate the tRNALeuUAG transcript, which has a long variable region. In the case of class I tRNAs, archaeal Trm1 is reported to recognize the D-stem and the size of the variable region. Therefore, archaeal Trm1 might be able to recognize the large variable region in the class II tRNAs. Trm1 efficiently methylates both the mature elongator tRNAMet transcript and the precursor with an intron. Archaeal Trm1 does not recognize the anticodon loop. The G modification at position 26 is a mixture of m2G and m22G, which is formed by Trm1) [Thermoplasma acidophilum]
Source tissue: Thermoplasma acidophilum grows optimally at 59°C and pH 1.9 [Thermoplasma acidophilum]
pH optimum: 7.6 (assay at) [Thermoplasma acidophilum]
Temperature optimum: 50 °C (assay at) [Thermoplasma acidophilum]
Cloning: gene Ta0997, DNA and amino acid sequence determination and analysis, recombinant expression in Escherichia coli strain BL21 (DE3) Rosetta 2 [Thermoplasma acidophilum]
Purification: recombinant enzyme from Escherichia coli strain BL21 (DE3) Rosetta 2 [Thermoplasma acidophilum]
Names used: Ta0997 [Thermoplasma acidophilum]; transfer RNA methyltransferase [Thermoplasma acidophilum]; Trm1 [Thermoplasma acidophilum]

Arimbasseri, A.; Blewett, N.; Iben, J.; Lamichhane, T.; Cherkasova, V.; Hafner, M.; Maraia, R. RNA polymerase III output is functionally linked to tRNA dimethyl-G26 modification (2015), PLoS Genet., 11, e1005671 .
Organisms: Schizosaccharomyces pombe, Schizosaccharomyces pombe 972
Protein: trm1 (Q9P804) [Schizosaccharomyces pombe, Schizosaccharomyces pombe 972]
Natural substrates and products: 2 S-adenosyl-L-methionine + guanine26 in tRNA -> 2 S-adenosyl-L-homocysteine + N2-dimethylguanine26 in tRNA [Schizosaccharomyces pombe, Schizosaccharomyces pombe 972]
Cofactors: S-adenosyl-L-methionine [Schizosaccharomyces pombe]
Function: malfunction (treatment with rapamycin or overexpression of maf1+ reduces tRNA transcription with increase in the m22G26 content of sup-tRNASerUCA and its specific activity for suppression. Mutations in a catalytic subunit of RNAP III associated with hypomyelinating leukodystrophy (HLD) to show that a general decrease in tRNA transcription by another mechanism also increases m22G26 modification efficiency and reverses antisuppression in Schizosaccharomyces pombe. G26 misincorporations are decreased to below 1% in trm1DELTA mutant cells. Expression of trm1+ from a high copy plasmid in trm1DELTA cells restores the misincorporations to higher levels than in wild-type cells) [Schizosaccharomyces pombe]; metabolism (the tRNA modification dimethyl-guanine-26 (m22G26) varies in the efficiency by which it is added to its target tRNAs, in a manner that is dependent on the overall activity rate of RNA polymerase III (RNAP III) that synthesizes the tRNAs. Rapamycin decreases tRNA synthesis in a maf1+-dependent manner in Schizosaccharomyces pombe. Hypomodification of m22G26 is responsible for maf1DELTA antisuppression. RNAP III mutations that decrease tRNA synthesis also increase m22G26 efficiency and tRNA activity) [Schizosaccharomyces pombe]; physiological function (after their synthesis by RNAP III, tRNAs are chemically modified by enzymes on multiple of their nucleosides, also involving the enzyme. G26 is modified by N2,N2 dimethylation (m2 2G26) in many tRNAs by the Trm1 methyltransferase. Trm1 is a nuclear enzyme that produces m2 2G26 which likely contributes to proper tRNA folding. N2,N2-dimethyl G26 (m22G26) can enhance tRNA function. Trm1 activity is limiting in the context of increased tRNA production in maf1DELTA cells and its overexpression reverses antisuppression. Of the 36 tRNAs in Schizosaccharomyces pombe that have G26, 27 show significant misincorporation at G26. The extent of G26 misincorporation varies with tRNA identity from 10-80%, G26 misincorporations are due to m22G26 modification. A significant amount of Trm1 substrates are not fully modified in wild-type cells because Trm1 activity is limiting. Hypomodification of m22G26 is responsible for maf1DELTA antisuppression. m22G26 modification debilitates normal base pairing. Efficiency of m22G26 modification responds to growth/nutrient conditions, overview) [Schizosaccharomyces pombe]
Localisation: nucleus [Schizosaccharomyces pombe]
Variants: generation of a trm1DELTA knockout mutant [Schizosaccharomyces pombe]
Names used: Trm1 [Schizosaccharomyces pombe]

Porat, J.; Vakiloroayaei, A.; Remnant, B.; Talebi, M.; Cargill, T.; Bayfield, M. Crosstalk between the tRNA methyltransferase Trm1 and RNA chaperone La influences eukaryotic tRNA maturation (2023), J. Biol. Chem., 299, 105326.
Organisms: Schizosaccharomyces pombe, Schizosaccharomyces pombe 972
Protein: trm1 (Q9P804) [Schizosaccharomyces pombe, Schizosaccharomyces pombe 972]
Substrates and products: 2 S-adenosyl-L-methionine + guanine26 in tRNA -> 2 S-adenosyl-L-homocysteine + N2-dimethylguanine26 in tRNA [Schizosaccharomyces pombe, Schizosaccharomyces pombe 972]
Function: physiological function (wild-type and catalytic-dead Trm1 are active in an in vivo tRNA-mediated suppression assay and possess RNA strand annealing and dissociation activity in vitro. RNA chaperone La binding to nascent pre-tRNAs decreases Trm1 tRNA dimethylation in vivo and in vitro) [Schizosaccharomyces pombe]
Localisation: mitochondrion (targeting to nucleus or mitochondrion depends on alternate transcriptional start sites) [Schizosaccharomyces pombe]; nucleus (targeting to nucleus or mitochondrion depends on alternate transcriptional start sites) [Schizosaccharomyces pombe]
Variants: D201A (loss of activity on both nuclear- and mitochondrial-encoded tRNAs) [Schizosaccharomyces pombe]
Names used: Trm1 [Schizosaccharomyces pombe]